Pathway figure: Pathways of ES and SR
Paper: Evidence of TCM Theory in Treating the Same Disease with Different Methods: Treatment of Pneumonia with Ephedra sinica and Scutellariae Radix as an Example. Liping Sun, et al. Evid Based Complement Alternat Med. 2020;2020:8873371. PMC7737398, F9
Text mining of the figure suggests these Homo sapiens genes: PLAU, CASP7, GAN

Caption: Pathways of ES and SR. (a) is the NF-κB signaling pathway, (b) is the apoptosis signaling pathway, and (c) is the IL-17 signaling pathway. Red is the targets of ES and SR.
